Vmn1r43 (MGI:MGI:2148510)
Organism: Mus musculus
Type: Gene Ontology causal activity model

Annotated activities:
- Vmn1r43 acts causally upstream of or within sensory perception of chemical stimulus [author statement supported by traceable reference: PMID 11116090]
- Vmn1r43 has signaling receptor activity [sequence similarity: PMID 11116090]